(3R)-6-Hydroxy-3-isopropenyl-heptanoate <=> (3R)-3-Isopropenyl-6-oxoheptanoate
KEGG reaction R06394

Equation:
(3R)-6-Hydroxy-3-isopropenyl-heptanoate <=> (3R)-3-Isopropenyl-6-oxoheptanoate

Compounds:
(3R)-6-Hydroxy-3-isopropenyl-heptanoate (C11404, C10H18O3)
(3R)-3-Isopropenyl-6-oxoheptanoate (C11405, C10H16O3)

Substrate-product pairs:
(3R)-6-Hydroxy-3-isopropenyl-heptanoate / (3R)-3-Isopropenyl-6-oxoheptanoate (RC00117)

Pathways:
Limonene degradation (map00903)
Microbial metabolism in diverse environments (map01120)
Degradation of aromatic compounds (map01220)

Comment:
unclear reaction, 6-hydroxy-3-isopropenylheptanoate dehydrogenase
